Organism: Homo sapiens
Source: UniProt family, family

Members (9):
1. CSAD, DDC, GAD1, GAD2, GADL1, HDC, PDXDC1, PDXDC2P, SGPL1

Category: Group II decarboxylase